Adenosylcobalamin biosynthesis in Burkholderia ambifaria (strain ATCC BAA-244 / DSM 16087 / CCUG 44356 / LMG 19182 / AMMD) (Burkholderia cepacia (strain AMMD))

Class: Cofactor biosynthesis

Member: Cobyric acid synthase, gene cobQ (Bamb_2494), UniProt Q0BCS3
  Function: Catalyzes amidations at positions B, D, E, and G on adenosylcobyrinic A,C-diamide. NH(2) groups are provided by glutamine, and one molecule of ATP is hydrogenolyzed for each amidation.
  Evidence for the pathway: by sequence model
